Regulator: gefitinib
Type: chemical
Organism: Homo sapiens
Identifier: CHEBI:49668

Targets:
- gefitinib (chemical) down-regulates EGFR by chemical inhibition. Other, PMID 15329413
- gefitinib (chemical) down-regulates the activity of EGFR by chemical inhibition. PMID 22037378, PMID 15284455